# Cell division protein kinase 4 (gene CDK4, UniProt Q32KY4, BMDBP01171)

Organism: Bos taurus
Type: enzyme
EC: 2.7.11.22
General function: Involved in ATP binding
Specific function: Ser/Thr-kinase component of cyclin D-CDK4 (DC) complexes that phosphorylate and inhibit members of the retinoblastoma (RB) protein family including RB1 and regulate the cell-cycle during G(1)/S transition. Phosphorylation of RB1 allows dissociation of the transcription factor E2F from the RB/E2F complexes and the subsequent transcription of E2F target genes which are responsible for the progression through the G(1) phase. Hypophosphorylates RB1 in early G(1) phase. Cyclin D-CDK4 complexes are major integrators of various mitogenenic and antimitogenic signals. Also phosphorylates SMAD3 in a cell-cycle-dependent manner and represses its transcriptional activity. Component of the ternary complex, cyclin D/CDK4/CDKN1B, required for nuclear translocation and activity of the cyclin D-CDK4 complex (By similarity).

## Pathways
P53 Signaling Pathway (SMP0100482)

## Associated metabolites
ADP